Organism: Homo sapiens

Regulation collected from pathway and interaction resources:
- BIRC6+RPS27A complex activates [this gene product] [SIGNOR; PMID 34199813]
- BIRC6+UBA52 complex activates [this gene product] [SIGNOR; PMID 34199813]
- BIRC6+UBB complex activates [this gene product] [SIGNOR; PMID 34199813]
- BIRC6+UBC complex activates [this gene product] [SIGNOR; PMID 34199813]
- RPS27A+UBE2A complex activates [this gene product] [SIGNOR; PMID 34199813]
- RPS27A+UBE2B complex activates [this gene product] [SIGNOR; PMID 34199813]
- RPS27A+UBE2C complex activates [this gene product] [SIGNOR; PMID 34199813]
- RPS27A+UBE2D1 complex activates [this gene product] [SIGNOR; PMID 34199813]
- RPS27A+UBE2D2 complex activates [this gene product] [SIGNOR; PMID 34199813]
- RPS27A+UBE2D3 complex activates [this gene product] [SIGNOR; PMID 34199813]
- RPS27A+UBE2D4 complex activates [this gene product] [SIGNOR; PMID 34199813]
- RPS27A+UBE2E1 complex activates [this gene product] [SIGNOR; PMID 34199813]
- RPS27A+UBE2E2 complex activates [this gene product] [SIGNOR; PMID 34199813]
- RPS27A+UBE2E3 complex activates [this gene product] [SIGNOR; PMID 34199813]
- RPS27A+UBE2G1 complex activates [this gene product] [SIGNOR; PMID 34199813]
- RPS27A+UBE2G2 complex activates [this gene product] [SIGNOR; PMID 34199813]
- RPS27A+UBE2H complex activates [this gene product] [SIGNOR; PMID 34199813]
- RPS27A+UBE2I complex activates [this gene product] [SIGNOR; PMID 34199813]
- RPS27A+UBE2J1 complex activates [this gene product] [SIGNOR; PMID 34199813]
- RPS27A+UBE2J2 complex activates [this gene product] [SIGNOR; PMID 34199813]
- RPS27A+UBE2K complex activates [this gene product] [SIGNOR; PMID 34199813]
- RPS27A+UBE2L3 complex activates [this gene product] [SIGNOR; PMID 34199813]
- RPS27A+UBE2L5 complex activates [this gene product] [SIGNOR; PMID 34199813]
- RPS27A+UBE2L6 complex activates [this gene product] [SIGNOR; PMID 34199813]
- RPS27A+UBE2M complex activates [this gene product] [SIGNOR; PMID 34199813]
- RPS27A+UBE2N complex activates [this gene product] [SIGNOR; PMID 34199813]
- RPS27A+UBE2NL complex activates [this gene product] [SIGNOR; PMID 34199813]
- RPS27A+UBE2Q1 complex activates [this gene product] [SIGNOR; PMID 34199813]
- RPS27A+UBE2Q2 complex activates [this gene product] [SIGNOR; PMID 34199813]
- RPS27A+UBE2R2 complex activates [this gene product] [SIGNOR; PMID 34199813]
- RPS27A+UBE2S complex activates [this gene product] [SIGNOR; PMID 34199813]
- RPS27A+UBE2T complex activates [this gene product] [SIGNOR; PMID 34199813]
- RPS27A+UBE2U complex activates [this gene product] [SIGNOR; PMID 34199813]
- RPS27A+UBE2V1 complex activates [this gene product] [SIGNOR; PMID 34199813]
- RPS27A+UBE2V2 complex activates [this gene product] [SIGNOR; PMID 34199813]
- RPS27A+UBE2W complex activates [this gene product] [SIGNOR; PMID 34199813]
- RPS27A+UBE2Z complex activates [this gene product] [SIGNOR; PMID 34199813]
- UBA52+UBE2A complex activates [this gene product] [SIGNOR; PMID 34199813]
- UBA52+UBE2B complex activates [this gene product] [SIGNOR; PMID 34199813]
- UBA52+UBE2C complex activates [this gene product] [SIGNOR; PMID 34199813]
- UBA52+UBE2D1 complex activates [this gene product] [SIGNOR; PMID 34199813]
- UBA52+UBE2D2 complex activates [this gene product] [SIGNOR; PMID 34199813]
- UBA52+UBE2D3 complex activates [this gene product] [SIGNOR; PMID 34199813]
- UBA52+UBE2D4 complex activates [this gene product] [SIGNOR; PMID 34199813]
- UBA52+UBE2E1 complex activates [this gene product] [SIGNOR; PMID 34199813]
- UBA52+UBE2E2 complex activates [this gene product] [SIGNOR; PMID 34199813]
- UBA52+UBE2E3 complex activates [this gene product] [SIGNOR; PMID 34199813]
- UBA52+UBE2G1 complex activates [this gene product] [SIGNOR; PMID 34199813]
- UBA52+UBE2G2 complex activates [this gene product] [SIGNOR; PMID 34199813]
- UBA52+UBE2H complex activates [this gene product] [SIGNOR; PMID 34199813]
- UBA52+UBE2I complex activates [this gene product] [SIGNOR; PMID 34199813]
- UBA52+UBE2J1 complex activates [this gene product] [SIGNOR; PMID 34199813]
- UBA52+UBE2J2 complex activates [this gene product] [SIGNOR; PMID 34199813]
- UBA52+UBE2K complex activates [this gene product] [SIGNOR; PMID 34199813]
- UBA52+UBE2L3 complex activates [this gene product] [SIGNOR; PMID 34199813]
- UBA52+UBE2L5 complex activates [this gene product] [SIGNOR; PMID 34199813]
- UBA52+UBE2L6 complex activates [this gene product] [SIGNOR; PMID 34199813]
- UBA52+UBE2M complex activates [this gene product] [SIGNOR; PMID 34199813]
- UBA52+UBE2N complex activates [this gene product] [SIGNOR; PMID 34199813]
- UBA52+UBE2NL complex activates [this gene product] [SIGNOR; PMID 34199813]
- UBA52+UBE2Q1 complex activates [this gene product] [SIGNOR; PMID 34199813]
- UBA52+UBE2Q2 complex activates [this gene product] [SIGNOR; PMID 34199813]
- UBA52+UBE2R2 complex activates [this gene product] [SIGNOR; PMID 34199813]
- UBA52+UBE2S complex activates [this gene product] [SIGNOR; PMID 34199813]
- UBA52+UBE2T complex activates [this gene product] [SIGNOR; PMID 34199813]
- UBA52+UBE2U complex activates [this gene product] [SIGNOR; PMID 34199813]
- UBA52+UBE2V1 complex activates [this gene product] [SIGNOR; PMID 34199813]
- UBA52+UBE2V2 complex activates [this gene product] [SIGNOR; PMID 34199813]
- UBA52+UBE2W complex activates [this gene product] [SIGNOR; PMID 34199813]
- UBA52+UBE2Z complex activates [this gene product] [SIGNOR; PMID 34199813]
- UBB+UBE2A complex activates [this gene product] [SIGNOR; PMID 34199813]
- UBB+UBE2B complex activates [this gene product] [SIGNOR; PMID 34199813]
- UBB+UBE2C complex activates [this gene product] [SIGNOR; PMID 34199813]
- UBB+UBE2D1 complex activates [this gene product] [SIGNOR; PMID 34199813]
- UBB+UBE2D2 complex activates [this gene product] [SIGNOR; PMID 34199813]
- UBB+UBE2D3 complex activates [this gene product] [SIGNOR; PMID 34199813]
- UBB+UBE2D4 complex activates [this gene product] [SIGNOR; PMID 34199813]
- UBB+UBE2E1 complex activates [this gene product] [SIGNOR; PMID 34199813]
- UBB+UBE2E2 complex activates [this gene product] [SIGNOR; PMID 34199813]
- UBB+UBE2E3 complex activates [this gene product] [SIGNOR; PMID 34199813]
- UBB+UBE2G1 complex activates [this gene product] [SIGNOR; PMID 34199813]
- UBB+UBE2G2 complex activates [this gene product] [SIGNOR; PMID 34199813]
- UBB+UBE2H complex activates [this gene product] [SIGNOR; PMID 34199813]
- UBB+UBE2I complex activates [this gene product] [SIGNOR; PMID 34199813]
- UBB+UBE2J1 complex activates [this gene product] [SIGNOR; PMID 34199813]
- UBB+UBE2J2 complex activates [this gene product] [SIGNOR; PMID 34199813]
- UBB+UBE2K complex activates [this gene product] [SIGNOR; PMID 34199813]
- UBB+UBE2L3 complex activates [this gene product] [SIGNOR; PMID 34199813]
- UBB+UBE2L5 complex activates [this gene product] [SIGNOR; PMID 34199813]
- UBB+UBE2L6 complex activates [this gene product] [SIGNOR; PMID 34199813]
- UBB+UBE2M complex activates [this gene product] [SIGNOR; PMID 34199813]
- UBB+UBE2N complex activates [this gene product] [SIGNOR; PMID 34199813]
- UBB+UBE2NL complex activates [this gene product] [SIGNOR; PMID 34199813]
- UBB+UBE2Q1 complex activates [this gene product] [SIGNOR; PMID 34199813]
- UBB+UBE2Q2 complex activates [this gene product] [SIGNOR; PMID 34199813]
- UBB+UBE2R2 complex activates [this gene product] [SIGNOR; PMID 34199813]
- UBB+UBE2S complex activates [this gene product] [SIGNOR; PMID 34199813]
- UBB+UBE2T complex activates [this gene product] [SIGNOR; PMID 34199813]
- UBB+UBE2U complex activates [this gene product] [SIGNOR; PMID 34199813]
- UBB+UBE2V1 complex activates [this gene product] [SIGNOR; PMID 34199813]
- UBB+UBE2V2 complex activates [this gene product] [SIGNOR; PMID 34199813]
- UBB+UBE2W complex activates [this gene product] [SIGNOR; PMID 34199813]
- UBB+UBE2Z complex activates [this gene product] [SIGNOR; PMID 34199813]
- UBC+UBE2A complex activates [this gene product] [SIGNOR; PMID 34199813]
- UBC+UBE2B complex activates [this gene product] [SIGNOR; PMID 34199813]
- UBC+UBE2C complex activates [this gene product] [SIGNOR; PMID 34199813]
- UBC+UBE2D1 complex activates [this gene product] [SIGNOR; PMID 34199813]
- UBC+UBE2D2 complex activates [this gene product] [SIGNOR; PMID 34199813]
- UBC+UBE2D3 complex activates [this gene product] [SIGNOR; PMID 34199813]
- UBC+UBE2D4 complex activates [this gene product] [SIGNOR; PMID 34199813]
- UBC+UBE2E1 complex activates [this gene product] [SIGNOR; PMID 34199813]
- UBC+UBE2E2 complex activates [this gene product] [SIGNOR; PMID 34199813]
- UBC+UBE2E3 complex activates [this gene product] [SIGNOR; PMID 34199813]
- UBC+UBE2G1 complex activates [this gene product] [SIGNOR; PMID 34199813]
- UBC+UBE2G2 complex activates [this gene product] [SIGNOR; PMID 34199813]
- UBC+UBE2H complex activates [this gene product] [SIGNOR; PMID 34199813]
- UBC+UBE2I complex activates [this gene product] [SIGNOR; PMID 34199813]
- UBC+UBE2J1 complex activates [this gene product] [SIGNOR; PMID 34199813]
- UBC+UBE2J2 complex activates [this gene product] [SIGNOR; PMID 34199813]
- UBC+UBE2K complex activates [this gene product] [SIGNOR; PMID 34199813]
- UBC+UBE2L3 complex activates [this gene product] [SIGNOR; PMID 34199813]
- UBC+UBE2L5 complex activates [this gene product] [SIGNOR; PMID 34199813]
- UBC+UBE2L6 complex activates [this gene product] [SIGNOR; PMID 34199813]
- UBC+UBE2M complex activates [this gene product] [SIGNOR; PMID 34199813]
- UBC+UBE2N complex activates [this gene product] [SIGNOR; PMID 34199813]
- UBC+UBE2NL complex activates [this gene product] [SIGNOR; PMID 34199813]
- UBC+UBE2Q1 complex activates [this gene product] [SIGNOR; PMID 34199813]
- UBC+UBE2Q2 complex activates [this gene product] [SIGNOR; PMID 34199813]
- UBC+UBE2R2 complex activates [this gene product] [SIGNOR; PMID 34199813]
- UBC+UBE2S complex activates [this gene product] [SIGNOR; PMID 34199813]
- UBC+UBE2T complex activates [this gene product] [SIGNOR; PMID 34199813]
- UBC+UBE2U complex activates [this gene product] [SIGNOR; PMID 34199813]
- UBC+UBE2V1 complex activates [this gene product] [SIGNOR; PMID 34199813]
- UBC+UBE2V2 complex activates [this gene product] [SIGNOR; PMID 34199813]
- UBC+UBE2W complex activates [this gene product] [SIGNOR; PMID 34199813]
- UBC+UBE2Z complex activates [this gene product] [SIGNOR; PMID 34199813]
- AR (Androgen receptor) regulates transcription of [this gene product] [HTRIdb; PMID 20610535]
- FOXP3 (Forkhead box protein P3) regulates transcription of [this gene product] [HTRIdb; PMID 20554955]
- hsa-miR-133a-3p targets the mRNA of [this gene product] [miRTarBase, ncRDeathDB; PMID 23723074]
- hsa-miR-133a-5p targets the mRNA of [this gene product] [ncRDeathDB; PMID 23723074]
- hsa-miR-92a-3p targets the mRNA of [this gene product] [miRTarBase; PMID 23622248]

Intercellular roles and location: intracellular, plasma membrane
NetPath pathways: Tumor necrosis factor (TNF) alpha

Target: RFFL
Identifier: Q8WZ73
Protein name: E3 ubiquitin-protein ligase rififylin